# Zur regulon

Organism: Nocardioides sp. JS614
Source: RegPrecise 3
Regulator type: Transcription factor
Regulation mode: repressor
Size: 4 genes in 1 operons
Method: comparative genomics reconstruction; positions are relative to the first gene's start codon

Regulated operons:
Operon znuA-znuC-znuB-zur
  Sites: GTTTGACAATCATTCTCAATC at -30 (score 4.6); GGCTGAGAATGATTCTCATGA at -8 (score 4.3)
  znuA (Noca_1937): Zinc ABC transporter, periplasmic-binding protein ZnuA
  znuC (Noca_1936): Zinc ABC transporter, ATP-binding protein ZnuC
  znuB (Noca_1935): Zinc ABC transporter, inner membrane permease protein ZnuB
  zur (Noca_1934): Zinc uptake regulation protein Zur

Biological process: Zinc homeostasis
Effector: Zinc ion, (Zn2+)
Regulator family: FUR
Regulator locus tag: Noca_1934
Regulog: Zur - Actinobacteria
